Il31 (MGI:MGI:1923649)
Organism: Mus musculus
Type: Gene Ontology causal activity model

Annotated activities:
- Il31 has cytokine activity [PMID 21182835]
- Il31 has cytokine receptor binding; input Il31ra [PMID 21182835]
- Il31 has oncostatin-M receptor binding [PMID 21182835]
- Il31 has protein binding; input Lgals3bp [PMID 21182835]
- Il31 has protein binding; input Sparc [PMID 21182835]
Other statements:
- Il31 (located in extracellular region) [PMID 21182835]